Curated chemical-gene interactions, Comparative Toxicogenomics Database
Organism: Carassius auratus

The compound results in decreased activity of protein:
- ACHE (PMID 16461013)

Compound: thiodicarb (MeSH C027971)
